secondary alcohol:NADP+ oxidoreductase
KEGG reaction R03557

Equation
Secondary alcohol + NADP+ <=> Ketone + NADPH + H+

Compounds
  NADPH (C00005, C21H30N7O17P3)
  NADP+ (C00006, C21H29N7O17P3)
  H+ (C00080, H)
  Ketone (C01450, COR2)
  Secondary alcohol (C01612, CH2OR2)

Substrate-product pairs
  NADPH / NADP+ (RC00001)
  Ketone / Secondary alcohol (RC00955)

Enzymes
  carbonyl reductase (NADPH) (EC 1.1.1.184)

Cross-references
  RHEA: 19260
